(-)-beta-curcumene (cpd22925) in ModelSEED biochemistry

formula C15H24, charge 0, mass 204.0; SMILES CC(C)=CCC[C@@H](C)C1=CCC(C)=CC1; InChIKey JXZQZARENYGJMK-CQSZACIVSA-N

Synonyms: 1-methyl-4-[(2R)-6-methylhept-5-en-2-yl]cyclohexa-1,4-diene; beta-curcumene

MetaCyc CPD-11392; ChEBI 62760

Formed in:
- Farnesyldiphosphate => PPi + (-)-beta-curcumene (rxn20954, EC 4.3.2.-)
- (2Z,6E)-Farnesyl diphosphate => PPi + (-)-beta-curcumene (rxn50002)